MNXR150109: alpha-linolenoyl-CoA,ferrocytochrome b5:oxygen oxidoreductase (6,7 cis-dehydrogenating)

Reaction: (6Z,9Z,12Z,15Z)-octadecatetraenoyl-CoA (MNXM1103967) + 2 Ferricytochrome b5 (MNXM726598) + 2 H2O (WATER) = (9Z,12Z,15Z)-octadecatrienoyl-CoA (MNXM1104785) + 2 Ferrocytochrome b5 (MNXM726616) + O2 (MNXM735438)
Not balanced or not checked.
Compounds:
- (6Z,9Z,12Z,15Z)-octadecatetraenoyl-CoA (MNXM1103967; chebi:71489), C39H58N7O17P3S, charge -4, SMILES CC/C=C\C/C=C\C/C=C\C/C=C\CCCCC(=O)SCCNC(=O)CCNC(=O)[C@H](O)C(C)(C)COP(=O)([O-])OP(=O)([O-])OC[C@H]1O[C@@H](N2C=NC3=C2N=CN=C3N)[C@H](O)[C@@H]1OP(=O)([O-])[O-]
- Ferricytochrome b5 (MNXM726598; keggC:C00996)
- H2O (WATER; mnx:WATER), H2O, charge 0, SMILES [H]O[H]
- (9Z,12Z,15Z)-octadecatrienoyl-CoA (MNXM1104785; chebi:74034), C39H60N7O17P3S, charge -4, SMILES CC/C=C\C/C=C\C/C=C\CCCCCCCC(=O)SCCNC(=O)CCNC(=O)[C@H](O)C(C)(C)COP(=O)([O-])OP(=O)([O-])OC[C@H]1O[C@@H](N2C=NC3=C2N=CN=C3N)[C@H](O)[C@@H]1OP(=O)([O-])[O-]
- Ferrocytochrome b5 (MNXM726616; keggC:C00999)
- O2 (MNXM735438; chebi:15379), O2, charge 0, SMILES O=O
EC numbers: 1.14.19.3 (acyl-CoA 6-desaturase)

The same reaction in each source database:
- KEGG R07933 (alpha-linolenoyl-CoA,ferrocytochrome b5:oxygen oxidoreductase (6,7 cis-dehydrogenating)): (9Z,12Z,15Z)-Octadecatrienoyl-CoA + 2 Ferrocytochrome b5 + Oxygen + 2 H+ <=> (6Z,9Z,12Z,15Z)-Octadecatetraenoyl-CoA + 2 Ferricytochrome b5 + 2 H2O
